YNCK0008W (SGD:S000006515)
Organism: Saccharomyces cerevisiae S288C
Type: Gene Ontology causal activity model

Annotated activities:
- YNCK0008W acts in translational elongation [curator inference: PMID 9023104]
- YNCK0008W has triplet codon-amino acid adaptor activity [match to sequence model: PMID 9023104]
Other statements:
- YNCK0008W (located in cytosol) [curator inference: PMID 9023104]